TFA1 (SGD:S000001511)
GO-CAM causal activity model. Organism: Saccharomyces cerevisiae S288C.

Annotated activities:
- TFA1 has RNA polymerase II complex binding; input RPB9 [physical interaction: PMID 11779853]
- TFA1 acts in transcription by RNA polymerase II [direct assay: PMID 7961670]
- TFA1 acts in transcription open complex formation at RNA polymerase II promoter [direct assay: PMID 10973956]
- TFA1 has zinc ion binding [automatically integrated combinatorial: PMID 30358795]
Other statements:
- TFA1 (contributes to RNA polymerase II complex binding) [direct assay: PMID 8702741]
- TFA1 (contributes to TFIIH-class transcription factor complex binding) [direct assay: PMID 8702741]
- TFA1 (contributes to single-stranded DNA binding) [direct assay: PMID 9271406]
- TFA1 (located in mitochondrion) [high throughput direct assay: PMID 16823961]
- TFA1 (part of transcription factor TFIIE complex) [direct assay: PMID 7961670]
- TFA1 (part of transcription preinitiation complex) [direct assay: PMID 22751016]